MNXR152629: 3-hydroxyacyl-[acyl-carrier-protein] dehydratase (n-C18:0)

Reaction: (2E)-Octadecenoyl-[acp] (MNXM728718) + H2O (WATER) = (R)-3-Hydroxyoctadecanoyl-[acyl-carrier protein] (MNXM735180)
Not balanced or not checked.
Compounds:
- (2E)-Octadecenoyl-[acp] (MNXM728718; chebi:80388), C18H33OS*, charge 0, SMILES [*]SC(=O)/C=C/CCCCCCCCCCCCCCC
- H2O (WATER; mnx:WATER), H2O, charge 0, SMILES [H]O[H]
- (R)-3-Hydroxyoctadecanoyl-[acyl-carrier protein] (MNXM735180; biggM:3hoctaACP), C29H55N2O9PS*, charge -1, SMILES [*]OP(=O)([O-])OCC(C)(C)C(O)C(=O)NCCC(=O)NCCSC(=O)CC(O)CCCCCCCCCCCCCCC
EC numbers: 2.3.1.-; 4.2.1.-; 4.2.1.61 (Transferred entry: 4.2.1.59)

The same reaction in each source database:
- BiGG 3HAD180 (3-hydroxyacyl-[acyl-carrier-protein] dehydratase (n-C18:0)): H2O H2O + Trans-octadec-2-enoyl-[acyl-carrier protein] = (R)-3-Hydroxyoctadecanoyl-[acyl-carrier protein]
- BiGG 3HAD180_1 (3-hydroxyacyl-[acyl-carrier-protein] dehydratase (n-C18:0)): H2O H2O + Trans-octadec-2-enoyl-[acyl-carrier protein] = (R)-3-Hydroxyoctadecanoyl-[acyl-carrier protein]
